SBML model, repository matthiaskoenig/sbmlutils: CA3_cell.ode

XPP model
This model was converted from XPP ode format to SBML using sbmlutils-0.1.5a6.
#CA3_cell.ode #Atherton et al., 2016
# # #Declare parameters param Is=0.3, gCa_h=10.0, Id=0.0, gKCa_h=15 param p=0.5, C_h=3, gL=0.1 param VL=-60, gNa_h=30, VNa_h=60 param gK_h=15, VK_h=-75 param VCa_h=80, gKAHP_h=0.8, gsd=2.1 param tau_AMPA=2 param gAMPA_PP_h=1e-0.6, VAMPA=0, tau_GABA_IP=7 param gGABA_IP_h=1e-06, VGABA=-75
# # Define some functions alpham=0.32*(-46.9-Vs)/(exp((-46.9-Vs)/4)-1) betam=0.28*(Vs+19.9)/(exp((Vs+19.9)/5)-1) m_inf=alpham/(alpham + betam) alphah=0.128*exp((-43-Vs)/18) betah=4./(1+exp((-20-Vs)/5)) alphan=0.016*(-24.9-Vs)/(exp((-24.9-Vs)/5)-1) betan=0.25*exp(-1-0.025*Vs) alphas=1.6 / (exp(-0.072*(Vd-5))+1) betas=0.02*(Vd+8.9)/(exp((Vd+8.9)/5)-1) qinf=(0.7894*exp(0.0002726*Ca))-(0.7292*exp(-0.01672*Ca)) tauq=(657.9*exp(-0.02023*Ca))+(301.8*exp(-0.002381*Ca)) cinf=(1.0/(1.0+exp((-10.1-Vd)/0.1016)))^0.00925 tauc=3.627*exp(0.03704*Vd)
# # Define the fixed variables I_Ls=gL*(Vs-VL) I_Na=gNa_h*(m_inf^2)*h*(Vs-VNa_h) I_K=gK_h*n*(Vs-VK_h) I_sd=gsd*(Vs-Vd) I_Ld=gL*(Vd-VL) I_Ca=gCa_h*(s^2)*(Vd-VCa_h) I_KAHP=gKAHP_h*q*(Vd-VK_h) I_KCa=gKCa_h*c*(1.073*sin(0.003453*Ca+0.08095) + 0.08408*sin(0.01634*Ca-2.34) + 0.01811*sin(0.0348*Ca-0.9918))*(Vd-VK_h)
# Define the right-hand sides Vs'=(-(I_Ls + I_Na + I_K) - I_sd/p + Is/p)/C_h Vd'=(-( I_Ld + I_Ca + I_KAHP + I_KCa ) + I_sd/(1-p) + Id/(1-p))/C_h Ca'=(-0.13*I_Ca - 0.075*Ca) h'=(alphah - h*(alphah + betah)) n'=(alphan - n*(alphan + betan)) s'=(alphas - s*(alphas + betas)) q'=(qinf-q)/tauq c'=(cinf-c)/tauc
# Initial conditions init Vs= -62.89223689 init Vd= -62.98248752 init Ca=0.21664282 init h=0.99806345 init n=0.00068604 init s=0.01086703 init q=0.0811213 init c=0.00809387
# @ meth=cvode, toler=1.0e-10, atoler=1.0e-10, dt=0.05, total=10000 @ maxstore=10000000, bounds=10000000, noutput=10 @ xp=t, yp=vs, xlo=0, xhi=10000, ylo=-120, yhi=40
@ ntst=100.,nmax=2000000.,npr=2000000.,dsmin=0.00001,dsmax=0.5,ds=0.1,parmin=-500,parmax=500. @ epsl=1e-08, epsu=1e-08, epss=1e-06, normmax=1000000 @ autoxmin=-100.,autoxmax=100,autoymin=-120.,autoymax=40.
done
This file has been produced by sbmlutils.
Copyright © 2017 Matthias Koenig
Redistribution and use of any part of this model, with or without modification, are permitted provided that the following conditions are met:
Redistributions of this SBML file must retain the above copyright notice, this list of conditions and the following disclaimer.
Redistributions in a different form must reproduce the above copyright notice, this list of conditions and the following disclaimer in the documentation and/or other materials provided with the distribution.


Rules and equations
- d(Vs)/dt = (-(I_Ls + I_Na + I_K) - I_sd / p + Is / p) / C_h
- d(Vd)/dt = (-(I_Ld + I_Ca + I_KAHP + I_KCa) + I_sd / (1 - p) + Id / (1 - p)) / C_h
- d(Ca)/dt = (-0.13) * I_Ca - 0.075 * Ca
- d(h)/dt = alphah - h * (alphah + betah)
- d(n)/dt = alphan - n * (alphan + betan)
- d(s)/dt = alphas - s * (alphas + betas)
- d(q)/dt = (qinf - q) / tauq
- d(c)/dt = (cinf - c) / tauc
- alpham = 0.32 * (-46.9 - Vs) / (exp((-46.9 - Vs) / 4) - 1)
- betam = 0.28 * (Vs + 19.9) / (exp((Vs + 19.9) / 5) - 1)
- m_inf = alpham / (alpham + betam)
- alphah = 0.128 * exp((-43 - Vs) / 18)
- betah = 4 / (1 + exp((-20 - Vs) / 5))
- alphan = 0.016 * (-24.9 - Vs) / (exp((-24.9 - Vs) / 5) - 1)
- betan = 0.25 * exp(-1 - 0.025 * Vs)
- alphas = 1.6 / (exp((-0.072) * (Vd - 5)) + 1)
- betas = 0.02 * (Vd + 8.9) / (exp((Vd + 8.9) / 5) - 1)
- qinf = 0.7894 * exp(0.0002726 * Ca) - 0.7292 * exp((-0.01672) * Ca)
- tauq = 657.9 * exp((-0.02023) * Ca) + 301.8 * exp((-0.002381) * Ca)
- cinf = (1 / (1 + exp((-10.1 - Vd) / 0.1016)))^0.00925
- tauc = 3.627 * exp(0.03704 * Vd)
- I_Ls = gL * (Vs - VL)
- I_Na = gNa_h * m_inf^2 * h * (Vs - VNa_h)
- I_K = gK_h * n * (Vs - VK_h)
- I_sd = gsd * (Vs - Vd)
- I_Ld = gL * (Vd - VL)
- I_Ca = gCa_h * s^2 * (Vd - VCa_h)
- I_KAHP = gKAHP_h * q * (Vd - VK_h)
- I_KCa = gKCa_h * c * (1.073 * sin(0.003453 * Ca + 0.08095) + 0.08408 * sin(0.01634 * Ca - 2.34) + 0.01811 * sin(0.0348 * Ca - 0.9918)) * (Vd - VK_h)

Functions
- max(x, y) = {x if x > y; otherwise y}
- min(x, y) = {x if x < y; otherwise y}
- heav(x) = {0 if x < 0; 1 if x > 0}

Parameters
Is = 0.3; gCa_h = 10; Id = 0; gKCa_h = 15; p = 0.5; C_h = 3; gL = 0.1; VL = -60; gNa_h = 30; VNa_h = 60; gK_h = 15; VK_h = -75
VCa_h = 80; gKAHP_h = 0.8; gsd = 2.1; tau_AMPA = 2; gAMPA_PP_h; VAMPA = 0; tau_GABA_IP = 7; gGABA_IP_h = 1e-06; VGABA = -75; Vs = -62.8922; Vd = -62.9825; Ca = 0.216643
h = 0.998063; n = 0.00068604; s = 0.010867; q = 0.0811213; c = 0.00809387

Initial assignments
- gAMPA_PP_h = 